Relations of Homo sapiens PLA2G12B in Comparative Toxicogenomics Database, through Pathway Commons
Gene-to-gene relations here were derived automatically, often by joining two papers through a shared chemical. They need not mean that one gene acts on the other.

PLA2G12B is affected by 2,3,7,8-tetrachlorodibenzodioxine [PMID 20106945, 21632981, 26159488, 33387578]; CGP 52608 [PMID 28238834]; O-methyleugenol [PMID 32234424]; Resveratrol [PMID 23557933]; Rosiglitazone [PMID 25572481]; Zinc deficiency [PMID 18593933]; aflatoxin B1 [PMID 20106945]; benzo[a]pyrene [PMID 32234424]; bisphenol A [PMID 21786754, 30903817, 31601247]; cadmium dichloride [PMID 21457566]; copper(II) sulfate [PMID 19549813]; cyclosporin A [PMID 20106945, 25562108, 27989131]; dicrotophos [PMID 28302478]; endosulfan [PMID 26159488]; folic acid [PMID 21867686]; fonofos [PMID 22847954]; menadione [PMID 20044591]; methylmercury chloride [PMID 28001369]; paracetamol [PMID 29067470]; parathion [PMID 22847954]; perfluorononanoic acid [PMID 32588087]; perfluorooctanoic acid [PMID 26879310]; quercetin [PMID 21632981]; sodium arsenite [PMID 29301061, 29361514, 37682722]; terbufos [PMID 22847954].
PLA2G12B is affected by valproic acid [PMID 17963808, 25979313, 29154799]; vanadyl sulfate [PMID 16330358].
PLA2G12B is in a complex with RORA.